ATP5PB (Homo sapiens): relations recorded in HumanCyc
The pairs below are inferred automatically from reactions and complexes. Any citations are for those, not for the pair itself.

ATP5PB catalyses a step that follows the step catalysed by AK1 [PMID 12110673]; AK2 [PMID 195572, 8843353, 9434148, 11485571, 11959398, 12110673 and 1 more]; AK3 [PMID 11485571, 11959398, 12110673, 15528193]; AK4 [PMID 12110673]; AK5 [PMID 10215863, 12110673]; AK7 [PMID 12110673]; AK8 [PMID 12110673]; DNM1 [PMID 12110673]; DNM1L [PMID 12110673]; DNM2 [PMID 12110673]; DNM3 [PMID 12110673]; GUK1 [PMID 8663313, 12110673]; LHPP [PMID 12110673]; LSG1 [PMID 12110673]; MTG1 [PMID 12110673]; NADK [PMID 11594753, 12110673]; NAXD [PMID 12110673, 21994945]; NME1 [PMID 9924799, 12110673]; NME2 [PMID 9924799, 12110673]; NME2P1 [PMID 12110673]; NME3 [PMID 12110673]; NME4 [PMID 9098850, 9099850, 11959398, 12110673, 15528193]; NME5 [PMID 12110673]; NME6 [PMID 12110673]; NME7 [PMID 12110673].
ATP5PB catalyses a step that follows the step catalysed by NOCT [PMID 12110673, 31147539]; NTPCR [PMID 12110673, 17291528]; PPA1 [PMID 12110673]; PPA2 [PMID 12110673]; PRUNE1 [PMID 12110673].
ATP5PB catalyses a step that precedes the step catalysed by ADCY1 [PMID 12110673]; ADCY10 [PMID 12110673]; ADCY2 [PMID 12110673]; ADCY3 [PMID 12110673]; ADCY4 [PMID 12110673]; ADCY5 [PMID 12110673]; ADCY6 [PMID 12110673]; ADCY7 [PMID 12110673]; ADCY8 [PMID 12110673]; ADCY9 [PMID 12110673]; CGAS [PMID 12110673, 30007416]; ENTPD1 [PMID 8529670, 8955160, 12110673]; ENTPD3 [PMID 12110673]; ENTPD8 [PMID 12110673]; NADK [PMID 11594753, 12110673]; NME1 [PMID 9924799, 12110673]; NME2 [PMID 9924799, 12110673]; NME2P1 [PMID 12110673]; NME3 [PMID 12110673]; NME4 [PMID 9098850, 9099850, 11959398, 12110673, 15528193]; NME5 [PMID 12110673]; NME6 [PMID 12110673]; NME7 [PMID 12110673]; OAS1 [PMID 3753689, 12110673]; OAS2 [PMID 3350819, 12110673].
ATP5PB catalyses a step that precedes the step catalysed by OAS3 [PMID 3350819, 9880533, 12110673].